phenylethylamine degradation II

Source: MetaCyc pathway diagram

Processes:
1. A + 2-phenylethylamine + H2O => ammonium + phenylacetaldehyde + A(H2)
   catalysed by: QHNDH (quinohemoprotein amine dehydrogenase β subunit, quinohemoprotein amine dehydrogenase γ subunit, quinohemoprotein amine dehydrogenase α subunit); quinohaemoprotein amine dehydrogenase (PeaD, PeaA, PeaC)
2. NAD+ + phenylacetaldehyde + H2O <=> NADH + 2 H+ + phenylacetate
   catalysed by: phenylacetaldehyde dehydrogenase; fatty aldehyde dehydrogenase [peroxisomal membrane]; StyD; FeaB (inhibited by phenylacetaldehyde); benzaldehyde dehydrogenase; PeaE; ALDHI

Identifier: PWY-6534
